Relations of Homo sapiens CNTFR in Comparative Toxicogenomics Database, through Pathway Commons
This database curates links between chemicals and genes. Its gene-to-gene pairs are inferred by rule, often only because both genes are linked to the same chemical, so the cited papers may not show a direct effect.

CNTFR has its expression controlled by FGF2 [PMID 37664457]; PON1 [PMID 21673326]; RHEB; TGFB1 [PMID 30165855].
CNTFR is affected by 17beta-estradiol [PMID 30165855]; 5-aza-2'-deoxycytidine [PMID 23300844]; Arsenic [PMID 36861143]; CGP 52608 [PMID 28238834]; acrylamide [PMID 32763439]; aflatoxin B1 [PMID 27153756]; atrazine [PMID 22378314]; benzo[a]pyrene [PMID 27901495]; benzo[e]pyrene [PMID 30157460]; bis(2-ethylhexyl) phthalate [PMID 31163220]; bisphenol A [PMID 26364221, 27685785]; cadmium atom [PMID 35301059]; cisplatin [PMID 23300844]; cytarabine [PMID 21198554]; ethylparaben [PMID 37690743]; formaldehyde [PMID 27905399]; methapyrilene [PMID 30157460]; sodium arsenite [PMID 29301061]; sunitinib [PMID 31533062]; valproic acid [PMID 29154799].
CNTFR is in a complex with RORA.